undecaprenyl-phosphate glucose phosphotransferase
Rhea reaction RHEA:28126

Enzyme classification: EC 2.7.8.31, undecaprenyl-phosphate glucose phosphotransferase
Equation: di-trans,octa-cis-undecaprenyl phosphate + UDP-alpha-D-glucose = alpha-D-glucosyl di-trans,octa-cis-undecaprenyl diphosphate + UMP
Left side:
- di-trans,octa-cis-undecaprenyl phosphate [ditrans,polycis-undecaprenyl phosphate(2−)]: CHEBI:60392; formula C55H89O4P, charge -2; SMILES CC(C)=CCC/C(C)=C/CC/C(C)=C/CC/C(C)=C\CC/C(C)=C\CC/C(C)=C\CC/C(C)=C\CC/C(C)=C\CC/C(C)=C\CC/C(C)=C\CC/C(C)=C\COP(=O)([O-])[O-]
- UDP-alpha-D-glucose [UDP-α-D-glucose(2−)]: CHEBI:58885; formula C15H22N2O17P2, charge -2; SMILES O=c1ccn([C@@H]2O[C@H](COP(=O)([O-])OP(=O)([O-])O[C@H]3O[C@H](CO)[C@@H](O)[C@H](O)[C@H]3O)[C@@H](O)[C@H]2O)c(=O)[nH]1
Right side:
- alpha-D-glucosyl di-trans,octa-cis-undecaprenyl diphosphate [α-D-glucosyl ditrans,polycis-undecaprenyl diphosphate(2−)]: CHEBI:61254; formula C61H100O12P2, charge -2; SMILES CC(C)=CCC/C(C)=C/CC/C(C)=C/CC/C(C)=C\CC/C(C)=C\CC/C(C)=C\CC/C(C)=C\CC/C(C)=C\CC/C(C)=C\CC/C(C)=C\CC/C(C)=C\COP(=O)([O-])OP(=O)([O-])O[C@H]1O[C@H](CO)[C@@H](O)[C@H](O)[C@H]1O
- UMP [uridine 5'-monophosphate(2−)]: CHEBI:57865; formula C9H11N2O9P, charge -2; SMILES O=c1ccn([C@@H]2O[C@H](COP(=O)([O-])[O-])[C@@H](O)[C@H]2O)c(=O)[nH]1
Reaction SMILES (left to right): CC(C)=CCC/C(C)=C/CC/C(C)=C/CC/C(C)=C\CC/C(C)=C\CC/C(C)=C\CC/C(C)=C\CC/C(C)=C\CC/C(C)=C\CC/C(C)=C\CC/C(C)=C\COP(=O)([O-])[O-].O=C1C=CN([C@@H]2O[C@H](COP(=O)([O-])OP(=O)([O-])O[C@H]3O[C@H](CO)[C@@H](O)[C@H](O)[C@H]3O)[C@@H](O)[C@H]2O)C(=O)N1>>CC(C)=CCC/C(C)=C/CC/C(C)=C/CC/C(C)=C\CC/C(C)=C\CC/C(C)=C\CC/C(C)=C\CC/C(C)=C\CC/C(C)=C\CC/C(C)=C\CC/C(C)=C\COP(=O)([O-])OP(=O)([O-])O[C@H]1O[C@H](CO)[C@@H](O)[C@H](O)[C@H]1O.O=C1C=CN([C@@H]2O[C@H](COP(=O)([O-])[O-])[C@@H](O)[C@H]2O)C(=O)N1
Status: approved, chemically balanced.
Gene Ontology function: GO:0089702 undecaprenyl-phosphate glucose phosphotransferase activity

Enzymes curated in Swiss-Prot (5 proteins, 5 organisms):
- Caulobacter vibrioides (strain ATCC 19089 / CIP 103742 / CB 15) (Caulobacter crescentus): pssY, UDP-glucose:undecaprenyl-phosphate glucose-1-phosphate transferase (Q9ABR0; experimental; PMID:22408159)
- Escherichia coli (strain K12): wcaJ, UDP-glucose:undecaprenyl-phosphate glucose-1-phosphate transferase (P71241; experimental; PMID:22408159)
- Klebsiella pneumoniae: UDP-glucose:undecaprenyl-phosphate glucose-1-phosphate transferase (Q48460)
- Komagataeibacter xylinus (Gluconacetobacter xylinus): aceA, Undecaprenyl-phosphate glucose phosphotransferase (Q44576)
- Xanthomonas campestris pv. campestris: gumD, UDP-glucose:undecaprenyl-phosphate glucose-1-phosphate transferase (Q56770)

Literature: PMID:7683019, PMID:18854951
